Pathway: fatty acid biosynthesis
Organism: Pseudomonas syringae pv. tomato (strain ATCC BAA-871 / DC3000)

Class: Lipid metabolism

Member: Acyl carrier protein, gene acpP (PSPTO_3831), UniProt P80923
  Location: Cytoplasm
  Function: Carrier of the growing fatty acid chain in fatty acid biosynthesis.
  Evidence for the pathway: by sequence model
Member: 3-hydroxydecanoyl-[acyl-carrier-protein] dehydratase, gene fabA (PSPTO_2211), UniProt Q883Y6, EC 4.2.1.59, 5.3.3.14
  a (3R)-hydroxyacyl-[ACP] = a (2E)-enoyl-[ACP] + H2O [RHEA:13097]
  (3R)-hydroxydecanoyl-[ACP] = (2E)-decenoyl-[ACP] + H2O [RHEA:41860]
  (2E)-decenoyl-[ACP] = (3Z)-decenoyl-[ACP] [RHEA:23568]
  Location: Cytoplasm
  Evidence for the pathway: by sequence model
